BRE5 (SGD:S000005334)
Organism: Saccharomyces cerevisiae S288C
Type: Gene Ontology causal activity model

Annotated activities:
- BRE5 has mRNA binding [PMID 23222640]
- BRE5 acts in protein retention in Golgi apparatus (input KTR3) [PMID 32673164]
- BRE5 acts in protein retention in Golgi apparatus (input OCH1) [PMID 32673164]
- BRE5 acts in regulation of ER to Golgi vesicle-mediated transport [PMID 12778054]
- BRE5 acts in protein deubiquitination [PMID 12778054]
- BRE5 acts in regulation of retrograde vesicle-mediated transport, Golgi to ER [PMID 14593109]
- BRE5 acts in protein retention in Golgi apparatus (input MNN4) [PMID 32673164]
- BRE5 acts in protein retention in Golgi apparatus [PMID 32673164]
- BRE5 acts in protein retention in Golgi apparatus (input MNN11) [PMID 32673164]
- BRE5 acts in ribophagy [PMID 18391941]
Other statements:
- BRE5 (located in P-body) [PMID 23222640]
- BRE5 (located in cytoplasm) [PMID 14562095]
- BRE5 (located in cytosol) [PMID 26928762]
- BRE5 (part of Ubp3-Bre5 deubiquitination complex) [PMID 12778054]